Rnf41: innate immunity interactions
Curated in InnateDB. Organism: Mus musculus.

- Complex of 5 interactors (ubiquitination reaction; Rnf41 as enzyme, Myd88 as enzyme target, UBE2D1 as enzyme, UBE2N as enzyme, TMEM189-UBE2V1 as enzyme). enzymatic study, PMID 19483718
- Complex of 5 interactors (ubiquitination reaction; Rnf41 as enzyme, Tbk1 as enzyme target, UBE2D1 as enzyme, UBE2N as enzyme, TMEM189-UBE2V1 as enzyme). enzymatic study, PMID 19483718
- Irak1 interacts with Rnf41 (physical association). coimmunoprecipitation, peritoneal macrophage, peritoneum, PMID 19483718; affinity chromatography technology, PMID 19483718
- Irf3 interacts with Rnf41 (physical association). coimmunoprecipitation, peritoneal macrophage, peritoneum, PMID 19483718; affinity chromatography technology, PMID 19483718
- Myd88 interacts with Rnf41 (physical association). anti tag coimmunoprecipitation, peritoneal macrophage, peritoneum, PMID 19483718; affinity chromatography technology, PMID 19483718
- Tbk1 interacts with Rnf41 (physical association). coimmunoprecipitation, peritoneal macrophage, peritoneum, PMID 19483718; affinity chromatography technology, PMID 19483718
- Ticam1 interacts with Rnf41 (physical association). coimmunoprecipitation, peritoneal macrophage, peritoneum, PMID 19483718; affinity chromatography technology, PMID 19483718
- Traf3 interacts with Rnf41 (physical association). coimmunoprecipitation, peritoneal macrophage, peritoneum, PMID 19483718; affinity chromatography technology, PMID 19483718
- Traf6 interacts with Rnf41 (physical association). coimmunoprecipitation, peritoneal macrophage, peritoneum, PMID 19483718; affinity chromatography technology, PMID 19483718